# INO80 complex
Organism: Homo sapiens
Source: HGNC, mainclass

Members (15):
- ACTL6A, ACTR5, ACTR8, INO80, INO80B, INO80C, INO80D, INO80E, MCRS1, NFRKB, RUVBL1, RUVBL2, TFPT, UCHL5, YY1